An enzyme

[Reaction]
- Couples ATP hydrolysis with the unwinding of duplex DNA at the replication fork by translocating in the 5'-3' direction.

This enzyme is DNA 5'-3' helicase.
EC 5.6.2.3
Class: Isomerases > Isomerases altering macromolecular conformation > Enzymes altering nucleic acid conformation
Systematic name: DNA 5'-3' helicase (ATP-hydrolysing)
Also called: DnaB helicase; replication fork helicase; 5' to 3' DNA helicase; BACH1 helicase; BcMCM; BLM protein; BRCA1-associated C-terminal helicase; CeWRN-1; Dbp9p; DNA helicase A; DNA helicase E; DNA helicase II; DNA helicase III; DNA helicase VI; dnaB (gene name); DnaB helicase E1; helicase HDH IV; Hel E; helicase DnaB; helicase domain of bacteriophage T7 gene 4 protein helicase; PcrA helicase; hHcsA; Hmi1p; hPif1; MCM helicase; MCM protein; MPH1; PcrA; PfDH A; Pfh1p; PIF1; replicative DNA helicase

[Comment]
- Helicases are motor proteins that can transiently catalyse the unwinding of energetically stable duplex DNA or RNA molecules by using ATP hydrolysis as the source of energy. DNA helicases unwind duplex DNA and are involved in replication, repair, recombination, transcription, pre-rRNA processing, and translation initiation. The best studied DNA 5'-3' helicases are those associated with replication of the chromosome. The activity of the prokaryotic replicative helicase (DnaB) is often stimulated by DNA polymerase III. As the lagging ssDNA is created, it becomes coated with single-stranded DNA binding protein (SSB). Once every 500-2000 nucleotides, primase is stimulated by DnaB helicase to synthesize a primer at the replication fork. This primer is elongated by the lagging strand half of DNA polymerase III holoenzyme.

[Orthologs]
- Straboviridae ATP-dependent DNA helicase (dda, K21499)
- Ras GTPase-activating protein-binding protein 1 (G3BP1, K17265): human G3BP1
- RuvB-like protein 2 (RUVBL2, RVB2, K11338): human RUVBL2; budding yeast RVB2; Arabidopsis AT3G49830, AT5G67630
- ATP-dependent DNA helicase DinG (dinG, K03722): E. coli dinG, yoaA
- Straboviridae DNA replication helicase (gp41, K18947)
- DNA replication ATP-dependent helicase/nuclease Dna2 (DNA2, K10742): human DNA2; budding yeast DNA2; Arabidopsis emb2411
- ATP-dependent RNA/DNA helicase IGHMBP2 (IGHMBP2, K19036): human IGHMBP2
- DNA replication licensing factor MCM2 (MCM2, K02540): human MCM2; budding yeast MCM2; Arabidopsis MCM2
- Autographiviridae DNA primase/helicase (gp4, K21502)
- ATP-dependent DNA helicase PIF1 (PIF1, K15255): human PIF1; budding yeast RRM3, PIF1; Arabidopsis AT3G51690
- Simplexvirus DNA replication helicase (UL5, HELI, K25237)
- DNA helicase B (HELB, K15254): human HELB
- DNA replication licensing factor MCM6 (MCM6, K02542): human MCM6; budding yeast MCM6; Arabidopsis MCM6
- twinkle mtDNA helicase (TWNK, PEO1, K17680): human TWNK; Arabidopsis AT1G30680
- DNA excision repair protein ERCC-2 (ERCC2, XPD, K10844): human ERCC2; budding yeast RAD3; Arabidopsis UVH6
- replicative DNA helicase (dnaB, K02314): E. coli dnaB
- regulator of telomere elongation helicase 1 (RTEL1, K11136): human RTEL1; Arabidopsis AT1G79950
- DNA polymerase alpha-associated DNA helicase A (HCS1, K19783): budding yeast HCS1
- fanconi anemia group J protein (BRIP1, BACH1, K15362): human BRIP1; Arabidopsis AT1G20720, AT1G20750
- DNA replication licensing factor MCM4 (MCM4, CDC54, K02212): human MCM4; budding yeast MCM4; Arabidopsis MCM4
- DNA replication licensing factor MCM5 (MCM5, CDC46, K02209): human MCM5; budding yeast MCM5; Arabidopsis MCM5
- DNA replication licensing factor MCM3 (MCM3, K02541): human MCM3; budding yeast MCM3; Arabidopsis MCM3
- replicative DNA helicase Mcm (mcm, K10726)
- regulator of nonsense transcripts 1 (UPF1, RENT1, K14326): human UPF1; budding yeast NAM7; Arabidopsis LBA1
- ATP-dependent RNA/DNA helicase, senataxin (SETX, ALS4, K10706): human SETX; budding yeast SEN1; Arabidopsis AT2G19120, AT4G30100
- DNA replication licensing factor MCM7 (MCM7, CDC47, K02210): human MCM7; budding yeast MCM7; Arabidopsis PRL

[History]
- EC 5.6.2.3 created 2009 as EC 3.6.4.12, part transferred 2021 to EC 5.6.2.3, modified 2025

[References]
- Lohman TM. Helicase-catalyzed DNA unwinding. J Biol Chem 268:2269-72 (1993) PMID:8381400
- Jezewska MJ and Bujalowski W. Global conformational transitions in Escherichia coli primary replicative helicase DnaB protein induced by ATP, ADP, and single-stranded DNA binding. Multiple conformational states of the helicase hexamer. J Biol Chem 271:4261-5 (1996) PMID:8626772
- Ivessa AS et al. Saccharomyces Rrm3p, a 5' to 3' DNA helicase that promotes replication fork progression through telomeric and subtelomeric DNA. Genes Dev 16:1383-96 (2002) PMID:12050116
- Zhou JQ et al. Schizosaccharomyces pombe pfh1+ encodes an essential 5' to 3' DNA helicase that is a member of the PIF1 subfamily of DNA helicases. Mol Biol Cell 13:2180-91 (2002) PMID:12058079
- Ivanov KA and Ziebuhr J. Human coronavirus 229E nonstructural protein 13: characterization of duplex-unwinding, nucleoside triphosphatase, and RNA 5'-triphosphatase activities. J Virol 78:7833-8 (2004) PMID:15220459
- Toseland CP and Webb MR. ATPase mechanism of the 5'-3' DNA helicase, RecD2: evidence for a pre-hydrolysis conformation change. J Biol Chem 288:25183-25193 (2013) PMID:23839989
